Straboviridae dCMP hydroxymethylase
KEGG ortholog K19796
Symbol: gp42
EC: 2.1.2.8

## Reactions catalysed
  5,10-Methylenetetrahydrofolate + H2O + dCMP <=> Tetrahydrofolate + 5-Hydroxymethyldeoxycytidylate (R01669)

## Pathways
  Pyrimidine metabolism (map00240)

## Functional classification
  KEGG Orthology (KO) > Brite Hierarchies > Viral protein families > Viral proteins
  Enzymes > 2. Transferases > 2.1  Transferring one-carbon groups > 2.1.2  Hydroxymethyl-, formyl- and related transferases > 2.1.2.8  deoxycytidylate 5-hydroxymethyltransferase
  Viral proteins > dsDNA viruses (phages) > Escherichia phage

## Cross-references
  GO: 0047153

## References
  Lamm N et al. Deoxycytidylate hydroxymethylase gene of bacteriophage T4. Nucleotide sequence determination and over-expression of the gene. Eur J Biochem 172:553-63 (1988) PMID:3350013
